POX1 (SGD:S000003173)
Organism: Saccharomyces cerevisiae S288C
Type: Gene Ontology causal activity model

Annotated activities:
- POX1 has acyl-CoA oxidase activity [sequence alignment: PMID 2189786]
- POX1 acts in fatty acid beta-oxidation [mutant phenotype: PMID 12819196]
Other statements:
- POX1 (located in peroxisomal matrix) [direct assay: PMID 11967269]